OptFlux repository model AraGEM: alpha-ketoglutarate transporters
Organism: Arabidopsis thaliana
1 reaction and 1 gene.

- 2-Oxoglutarate_c [cytosol] <-> 2-Oxoglutarate_m [mitochondrion]. TCM8, encoded by DiT1.